Regulog: BLA_0143 - Bifidobacteriaceae
Species: Bifidobacteriaceae
Database: RegPrecise 3
Biological process: Carbohydrate metabolism
Regulator family: LacI
Regulator type: Transcription factor
Genomes: Bifidobacterium longum subsp. infantis ATCC 15697 (1 genes); Bifidobacterium dentium Bd1 (10 genes); Bifidobacterium animalis subsp. lactis AD011 (4 genes); Bifidobacterium angulatum DSM 20098 (1 genes)
Most common sites: CGACTTAACCGCTTCAGATT, CTACTTAAGCGCTTAATATA, TATATTAAGCGCTTAAGTAG, TTAAGTAATCGCTTAAGTTC, TATCTTAACCGCTTCAGGAA, TGCATTAACCGCTTAAGTGA

Regulated gene orthologs, most conserved first:
- SSF53850 (Periplasmic binding protein-like II superfamily): 2 of 4 genomes (BDP_0133, BLA_0145)
- PF04854 (Protein of unknown function, DUF624): 2 of 4 genomes (BDP_0132, BLA_0144)
- BLA_0143 (Transcriptional regulator, LacI family): 2 of 4 genomes (BDP_0129, BIFANG_00310)
- bmnA (Beta-mannosidase (EC 3.2.1.25)): 2 of 4 genomes (BDP_0128, BLA_0142)
